Reactions and enzymes of one metabolic pathway
- selenocysteine lyase (EC 4.4.1.16) [Homo sapiens SCLY; Mus musculus Scly; Escherichia coli K-12 csdA, sufS; Arabidopsis thaliana NFS2]: L-selenocysteine + reduced acceptor = selenide + L-alanine + acceptor
   note: natural substrates
   ids: KEGG R03599; MetaCyc SELENOCYSTEINE-LYASE-RXN; SABIO-RK 3381; BRENDA BR48362
- cystathionine gamma-synthase (EC 2.5.1.48) [Saccharomyces cerevisiae S288C STR2, YML082W; Escherichia coli K-12 metB]: O-Phosphorylhomoserine + L-Selenocysteine <=> L-Selenocystathionine + Orthophosphate
   note: natural substrates
   ids: KEGG R04944
- cystathionine gamma-synthase (EC 2.5.1.48) [Saccharomyces cerevisiae S288C STR2, YML082W; Escherichia coli K-12 metB]: O-Succinyl-L-homoserine + L-Selenocysteine <=> L-Selenocystathionine + Succinate
   note: natural substrates
   ids: KEGG R04946
- methionine S-methyltransferase (EC 2.1.1.12) [Arabidopsis thaliana MMT1]: S-adenosyl-L-methionine + selenomethionine = S-adenosyl-L-homocysteine + selenium-methyl-L-seleniummethionine
   note: natural substrates
   ids: KEGG R04772; MetaCyc RXN-11062; BRENDA BS319609
- thiol S-methyltransferase (EC 2.1.1.9) [Homo sapiens TMT1A, TMT1B; Mus musculus Tmt1b; Arabidopsis thaliana HOL2, HOL3]; homocysteine S-methyltransferase (EC 2.1.1.10) [Homo sapiens BHMT2; Mus musculus Bhmt2; Saccharomyces cerevisiae S288C MHT1, SAM4; Escherichia coli K-12 mmuM; Arabidopsis thaliana HMT-1, HMT-2, HMT3; Bacillus subtilis subsp. subtilis str. 168 ybgG, yitJ]; selenocysteine Se-methyltransferase (EC 2.1.1.280): S-adenosyl-L-methionine + DL-selenocysteine = S-adenosyl-L-homocysteine + Se-methyl-DL-selenocysteine
   note: natural substrates
   ids: KEGG R04931; MetaCyc RXN-11061; SABIO-RK 14321,14323; BRENDA BS389688,BS389723,BS400890
- thioether S-methyltransferase (EC 2.1.1.96) [Homo sapiens INMT; Mus musculus Inmt]: S-adenosyl-L-methionine + dimethyl selenide = S-adenosyl-L-homocysteine + trimethylselenonium
   note: natural substrates
   ids: KEGG R09370; BRENDA BS320008
-  (EC 2.1.1): S-Adenosyl-L-methionine + Methaneselenol <=> S-Adenosyl-L-homocysteine + Dimethyl selenide
   note: natural substrates
   ids: KEGG R09369
-  (EC 2.1.1): S-Adenosyl-L-methionine + Hydrogen selenide <=> S-Adenosyl-L-homocysteine + Methaneselenol
   note: natural substrates
   ids: KEGG R09371
- cystathionine gamma-lyase (EC 4.4.1.1) [Homo sapiens CTH; Mus musculus Cth; Saccharomyces cerevisiae S288C CYS3; Arabidopsis thaliana DES1; Bacillus subtilis subsp. subtilis str. 168 mccB]; methionine gamma-lyase (EC 4.4.1.11) [Arabidopsis thaliana MGL]; cysteine-S-conjugate beta-lyase (EC 4.4.1.13) [Homo sapiens KYAT1, KYAT3; Mus musculus Kyat1, Kyat3; Saccharomyces cerevisiae S288C IRC7, STR3; Escherichia coli K-12 malY, metC; Arabidopsis thaliana At3g57050; Bacillus subtilis subsp. subtilis str. 168 patB, metC]: selenomethionine + H2O = methylselenol + NH3 + 2-oxobutanoate
   note: natural substrates
   ids: KEGG R04770; BRENDA BS368491
- methionine-tRNA ligase (EC 6.1.1.10) [Homo sapiens MARS1, MARS2; Mus musculus Mars1, Mars2; Saccharomyces cerevisiae S288C MES1, MSM1; Escherichia coli K-12 metG; Arabidopsis thaliana At4g13780, OVA1; Bacillus subtilis subsp. subtilis str. 168 metG]: ATP + selenomethionine + tRNAMet = AMP + diphosphate + selenomethionyl-tRNAMet
   note: natural substrates, nucleotide
   ids: KEGG R04773; BRENDA BS43
- cystathionine gamma-lyase (EC 4.4.1.1) [Homo sapiens CTH; Mus musculus Cth; Saccharomyces cerevisiae S288C CYS3; Arabidopsis thaliana DES1; Bacillus subtilis subsp. subtilis str. 168 mccB]; methionine gamma-lyase (EC 4.4.1.11) [Arabidopsis thaliana MGL]; cysteine-S-conjugate beta-lyase (EC 4.4.1.13) [Homo sapiens KYAT1, KYAT3; Mus musculus Kyat1, Kyat3; Saccharomyces cerevisiae S288C IRC7, STR3; Escherichia coli K-12 malY, metC; Arabidopsis thaliana At3g57050; Bacillus subtilis subsp. subtilis str. 168 patB, metC]: Se-methylselenocysteine + H2O = HSe(CH3) + pyruvate + NH3
   note: The exact reaction or series of reactions leading to the formation of |FRAME: CPD-12006| remain to be elucidated. It is possible that a series of reactions involving first a |FRAME: CPD-13774| intermediate and then a methaneseleniol intermediate are required, similar to the enzymatic steps observed for dimethyldisulfide biosynthesis |CITS: [16307305]|.; natural substrates
   ids: KEGG R09366; MetaCyc RXN-11063; BRENDA BS412866
- L-seryl-tRNASec selenium transferase (EC 2.9.1.1) [Escherichia coli K-12 selA]: L-seryl-tRNASec + selenophosphate = L-selenocysteinyl-tRNASec + phosphate
   note: natural substrates, nucleotide
   ids: KEGG R08219; BRENDA BR2406
- thioredoxin-disulfide reductase (EC 1.8.1.9) [Homo sapiens SELENOT, TXNRD1, TXNRD2, TXNRD3; Mus musculus Selenot, Txnrd1, Txnrd2, Txnrd3; Saccharomyces cerevisiae S288C TRR1, TRR2; Escherichia coli K-12 trxB; Arabidopsis thaliana NTR1, NTR2, NTRC; Bacillus subtilis subsp. subtilis str. 168 trxB]: 2 NADPH + 2 H+ + Methylselenic acid <=> 2 NADP+ + 2 H2O + Methaneselenol
   note: natural substrates
   ids: KEGG R09372; BRENDA BS260498
- methionine synthase (EC 2.1.1.13) [Homo sapiens MTR; Mus musculus Mtr; Escherichia coli K-12 metH]; 5-methyltetrahydropteroyltriglutamate-homocysteine S-methyltransferase (EC 2.1.1.14) [Saccharomyces cerevisiae S288C MET6; Escherichia coli K-12 metE; Arabidopsis thaliana MS1, MS2, MS3; Bacillus subtilis subsp. subtilis str. 168 metE]: Selenohomocysteine + 5-Methyltetrahydropteroyltri-L-glutamate <=> L-Selenomethionine + Tetrahydropteroyltri-L-glutamate
   note: The enzyme from Escherichia coli acts only on 5-methyl-tetrahydropteroylpolyglutamate (CH3-H4PteGlun) molecules which contain 2 or more glutamate residues |CITS: [10625458]|.  ; natural substrates
   ids: KEGG R09365; MetaCyc RXN-12730
-  (EC SPONTANEOUS): Selenite + 4 Glutathione + 2 H+ <=> Selenodiglutathione + Glutathione disulfide + 3 H2O
   note: spontaneous; Selenite is a weak oxidizing agent and reacts with thiol compounds such as cysteine, coenzyme A, 2-mercaptoethanol, glutathione, or reduced pancreatic ribonuclease |CITS: [235962]|.  This reaction, which involves glutathione, was first proposed by Painter |CITS: [Painter41]| and is known as the Painter reaction |CITS: [9850565]|.; natural substrates
   ids: KEGG R09367; MetaCyc RXN-12864
-  (EC SPONTANEOUS): Selenodiglutathione + Glutathione <=> Glutathioselenol + Glutathione disulfide
   note: spontaneous; natural substrates
   ids: KEGG R09368
- thioredoxin-disulfide reductase (EC 1.8.1.9) [Homo sapiens SELENOT, TXNRD1, TXNRD2, TXNRD3; Mus musculus Selenot, Txnrd1, Txnrd2, Txnrd3; Saccharomyces cerevisiae S288C TRR1, TRR2; Escherichia coli K-12 trxB; Arabidopsis thaliana NTR1, NTR2, NTRC; Bacillus subtilis subsp. subtilis str. 168 trxB]: Hydrogen selenide + 3 NADP+ + 3 H2O <=> Selenite + 3 NADPH + 5 H+
   note: natural substrates
   ids: KEGG R03596
- O-phosphoseryl-tRNASec kinase (EC 2.7.1.164) [Homo sapiens PSTK; Mus musculus Pstk]: L-Seryl-tRNA(Sec) + ATP <=> O-Phosphoseryl-tRNA(Sec) + ADP
   note: natural substrates, nucleotide
   ids: KEGG R08223
- O-phospho-L-seryl-tRNASec:L-selenocysteinyl-tRNA synthase (EC 2.9.1.2) [Homo sapiens SEPSECS; Mus musculus Sepsecs]: O-Phosphoseryl-tRNA(Sec) + Selenophosphoric acid + H2O <=> L-Selenocysteinyl-tRNA(Sec) + 2 Orthophosphate
   note: O-Phosphoseryl-tRNA:selenocysteinyl-tRNA synthase   multi-step reaction; natural substrates, multi-step reaction, nucleotide
   ids: KEGG R08224
-  (EC 2.6.1): Se-Methyl-L-selenocysteine + 4-Methylthio-2-oxobutanoic acid <=> Methylselenopyruvate + L-Methionine
   note: natural substrates
   ids: KEGG R09373
- selenide, water dikinase (EC 2.7.9.3) [Homo sapiens SEPHS1, SEPHS2; Mus musculus Sephs1, Sephs2; Escherichia coli K-12 selD]: ATP + selenide + H2O = AMP + selenophosphate + phosphate
   note: natural substrates
   ids: KEGG R03595; MetaCyc 2.7.9.3-RXN; BRENDA BR48098
- selenate reductase (EC 1.97.1.9): selenite + H2O + acceptor = selenate + reduced acceptor
   note: natural substrates, generic
   ids: KEGG R07229; MetaCyc RXN0-2101; BRENDA BR48043
- cysteine-S-conjugate beta-lyase (EC 4.4.1.13) [Homo sapiens KYAT1, KYAT3; Mus musculus Kyat1, Kyat3; Saccharomyces cerevisiae S288C IRC7, STR3; Escherichia coli K-12 malY, metC; Arabidopsis thaliana At3g57050; Bacillus subtilis subsp. subtilis str. 168 patB, metC]: L-Selenocystathionine + H2O <=> Selenohomocysteine + Ammonia + Pyruvate
   note: multi-step reaction; The enzyme from some sources also acts on L-cystine, forming pyruvate, ammonia and cysteine persulfide, and a number of related compounds.  Possibly identical, in Saccharomyces cerevisiae, with EC 4.4.1.6.; natural substrates, multi-step reaction
   ids: KEGG R04941; MetaCyc RXN-12729
- sulfate adenylyltransferase (EC 2.7.7.4) [Homo sapiens PAPSS1, PAPSS2; Mus musculus Papss1, Papss2; Saccharomyces cerevisiae S288C MET3; Escherichia coli K-12 cysD, cysN; Arabidopsis thaliana APS1, APS2, APS3, APS4; Bacillus subtilis subsp. subtilis str. 168 sat, yitA]: ATP + selenate = diphosphate + adenylyl selenate
   note: natural substrates
   ids: KEGG R04929; MetaCyc RXN-12720; SABIO-RK 4567; BRENDA BS452381
Gene names in square brackets are Swiss-Prot proteins with that EC number.

Pathway: Selenocompound metabolism (KEGG pathway; reactions matched in BKMS-react)